Organism: Homo sapiens

Regulation collected from pathway and interaction resources:
- E2F4 (Transcription factor E2F4) regulates transcription of [this gene product] [HTRIdb; PMID 17531812]
- FOXO1 (Forkhead box protein O1) represses transcription of [this gene product] [Pavlidis2021; PMID 22810813]
- MYCN (N-myc proto-oncogene protein) induces transcription of [this gene product] [HOCOMOCO, HTRI, HTRIdb, JASPAR, DoRothEA confidence C; PMID 16093321]
- NR1I2 (Nuclear receptor subfamily 1 group I member 2) induces transcription of [this gene product] [HTRI, HTRIdb, DoRothEA confidence D; PMID 19129222]
- hsa-miR-125a targets the mRNA of [this gene product] [miRTarBase; PMID 27133078]
- Small molecules without a cited paper, each acts on [this gene product]: 31703, 3385, 4212 [CancerDrugsDB]

Intercellular roles and location: intracellular, transmembrane, transmembrane predicted

Target: GALNT14
Identifier: Q96FL9
Protein name: Polypeptide N-acetylgalactosaminyltransferase 14